Pathway figure: O-GlcNAcylation: the “stress and nutrition receptor” in cell stress response
Paper: O-GlcNAcylation: the “stress and nutrition receptor” in cell stress response. Yang Liu, et al. Cell Stress Chaperones. 2021 Mar;26(2):297-309. PMC7925768, F1
Candidate Homo sapiens genes, from OCR of the figure and alias matching: TPR, OGA, CD2

Caption: The process of protein O-GlcNAcylation. a Isoforms of OGT and OGA. The main difference between the three isoforms of OGT is the number of TRPs. These TRP units are stacked to form a super spiral structure, which is related to the recognition of the protein substrate. However, they share common carboxy-terminal catalytic regions, where CD I is related to UDP recognition and catalysis, and CD II is related to GlcNAc binding. The PPO can interact strongly with PI(3,4,5)P3 and participate in the insulin signaling pathway. The MTS is unique to mOGT. The intervening domain is a flexible connecting domain, which seems not conservative, only exists in metazoa. It is also one of the reasons why it is very difficult to crystallize OGT in higher metazoa. b Nutrient flux through HBP regulates protein O-GlcNAcylation. The characteristics of HBP pathway and UDP-GlcNAc connect the metabolism of glucose, lipid, amino acid, and nucleotide in a series. Coupled with the reversible and highly dynamic nature of protein O-GlcNAcylation, O-GlcNAcylation can function well as a “stress receptor” and “nutrition sensor” in many physiological processes. ncOGT, nucleocytoplasmic OGT; mOGT, mitochondrial OGT; sOGT, short OGT; ncOGA, nucleocytoplasmic OGA; sOGA, short OGA; TRPs, tetrapeptide repeats; CD, catalytic domain; PPO, phosphoinositide-binding domains; MTS, mitochondrial-targeting sequence; HAT-like, histone acetyltransferase-like; GLUT, glucose transporter; Glc-6P, glucose-6-phosphate; Fru-6P, fructose-6-phosphate; GFAT1, glutamine-fructose-6-phosphate amidotransferase 1; GlcN-6P, glucosamine-6-phosphate; GNA, GlcN-6-P acetyltransferase; GlcNAc-6-P, acetylglucosamine-6-phosphate; AGM, N-acetylglucosamine-phosphate mutase; GlcNAc-1-P, acetylglucosamine-1-phosphate; UAP, UDP-GlcNAc pyrophosphorylase; HBP, hexosamine biosymthesis pathway
